Enolase (gene ENO, UniProt Q1JCN8, HMDBP13190); also called 2-phospho-D-glycerate hydro-lyase, 2-phosphoglycerate dehydratase

Organism: Streptococcus pyogenes MGAS2096
EC: 4.2.1.11
Specific function: Catalyzes the reversible conversion of 2-phosphoglycerate into phosphoenolpyruvate. It is essential for the degradation of carbohydrates via glycolysis.
Domains: Enolase_C (PF00113), Enolase_N (PF03952)

Pathways
Biosynthesis of amino acids (map01230); Biosynthesis of secondary metabolites (map01110); Carbon metabolism (map01200); glycolysis; Glycolysis / Gluconeogenesis (map00010); Methane metabolism (map00680); Microbial metabolism in diverse environments (map01120); RNA degradation (map03018)

Gene Ontology
Biological process: glycolysis
Cellular component: cell surface; extracellular region; phosphopyruvate hydratase complex
Molecular function: magnesium ion binding; phosphopyruvate hydratase activity

References
PMID 16636287